GnRH signaling pathway
Signed signalling graph, receptors to effectors. Organism: Homo sapiens.

- GNRH1 (any of GNRH1, GNRH2) activates (+) GNRHR
- GNRHR activates (+) GNA11; GNAS
- GNAS activates (+) ADCY1
- ADCY1 (any of ADCY1, ADCY2, ADCY3, ADCY5, ADCY6, ADCY7, ADCY8, ADCY9, ADCY4) activates (+) PRKACA
- PRKACA (any of PRKACA, PRKACB, PRKACG) activates (+) ATF4
- ATF4 activates (+) Transcription regulation
- GNA11 (any of GNA11, GNAQ) activates (+) PLCB1
- PLCB1 (any of PLCB1, PLCB2, PLCB3, PLCB4) activates (+) PRKCA; ITPR1
- ITPR1 (any of ITPR1, ITPR2, ITPR3) activates (+) CALML6
- CALML6 (any of CALML6, CALML5, CALM1, CALM2, CALM3, CALML3) activates (+) CAMK2A
- CAMK2A (any of CAMK2A, CAMK2B, CAMK2D, CAMK2G) activates (+) Neurogenesis
- PRKCA (any of PRKCA, PRKCB, PRKCD) activates (+) MAP3K2; MAPK7; PLA2G4B; MMP14 MMP2; PLD1; SRC; RAF1; PTK2B
- PTK2B activates (+) Adaptive immunity
- SRC activates (+) CDC42; HRAS; EGFR
- CDC42 activates (+) MAP3K1
- MAP3K1 activates (+) MAP2K7
- MAP2K7 (any of MAP2K7, MAP2K4) activates (+) MAPK8
- MAPK8 (any of MAPK8, MAPK9, MAPK10) activates (+) JUN
- JUN activates (+) Transcription regulation
- PLD1 (any of PLD1, PLD2) activates (+) Lipid degradation
- MMP14 MMP2 activates (+) HBEGF
- HBEGF activates (+) EGFR
- EGFR activates (+) GRB2
- GRB2 activates (+) SOS1
- SOS1 (any of SOS1, SOS2) activates (+) HRAS
- HRAS (any of HRAS, KRAS, NRAS) activates (+) RAF1
- RAF1 activates (+) MAP2K1
- MAP2K1 (any of MAP2K1, MAP2K2) activates (+) MAPK1
- MAPK1 (any of MAPK1, MAPK3) activates (+) ELK1
- ELK1 activates (+) Transcription regulation
- PLA2G4B (any of PLA2G4B, PLA2G4E, PLA2G4F, PLA2G4D, PLA2G4A, PLA2G4C, JMJD7-PLA2G4B) activates (+) Lipid degradation
- MAPK7 activates (+) Differentiation
- MAP3K2 (any of MAP3K2, MAP3K1, MAP3K3, MAP3K4) activates (+) MAP2K3
- MAP2K3 (any of MAP2K3, MAP2K6) activates (+) MAPK14
- MAPK14 (any of MAPK14, MAPK11, MAPK13, MAPK12) activates (+) Stress response

Genes (84): ADCY1, ADCY2, ADCY3, ADCY4, ADCY5, ADCY6, ADCY7, ADCY8, ADCY9, ATF4, CALM1, CALM2, CALM3, CALML3, CALML5, CALML6, CAMK2A, CAMK2B, CAMK2D, CAMK2G, CDC42, EGFR, ELK1, GNA11, GNAQ, GNAS, GNRH1, GNRH2, GNRHR, GRB2, HBEGF, HRAS, ITPR1, ITPR2, ITPR3, JMJD7-PLA2G4B, JUN, KRAS, MAP2K1, MAP2K2, MAP2K3, MAP2K4, MAP2K6, MAP2K7, MAP3K1, MAP3K2, MAP3K3, MAP3K4, MAPK1, MAPK10, MAPK11, MAPK12, MAPK13, MAPK14, MAPK3, MAPK7, MAPK8, MAPK9, MMP14, MMP2, NRAS, PLA2G4A, PLA2G4B, PLA2G4C, PLA2G4D, PLA2G4E, PLA2G4F, PLCB1, PLCB2, PLCB3, PLCB4, PLD1, PLD2, PRKACA, PRKACB, PRKACG, PRKCA, PRKCB, PRKCD, PTK2B, RAF1, SOS1, SOS2, SRC